A compound

Properties
  Formula: C5H3O4R3

The compound described above: 3,5-Dioxo acid
KEGG compound C02118

Cross-references
  PubChem: 5198
  ChEBI: 1410
